SynGO synapse annotation of Ap3d1
Organism: Mus musculus
Type: Gene Ontology causal activity model
Rationale: Background: paper shows that stargazin regulates AMPAR trafficking via differential interactions with AP-2 and AP-3 depending on the phosphorylation state of stargazin. The interaction of stargazin with both AP-3 and AP-2 seems to be needed for NMDA-induced AMPA receptor endocytosis, a chemical LTD model, in hippocampal neurons. This is unexpected since only AP-2 complex is known to be involved in clathrin-mediated endocytosis. In further experiments the authors show that it is not the endocytosis that is regulated by AP-3, but the targeting to the lysosomal compartment; if AP-3 function is perturbed the AMPARs are no longer degraded, but travel back to the plasma membrane preventing a run-down of the cell surface receptor levels. Fig 5-S5: "Knockdown of AP-2 or AP-3A inhibits the NMDA-induced removal of surface AMPA receptors" Fig.6: "Binding of STG to AP-3A is required to prevent recycling of GluA2 to the cell surface." Fig. S12 demonstrates that siRNA for AP-3 delta reduces the co-localization of GluA2 with lysosomal markers following GluA2 endocytosis induced by NMDA. Fig.S12: Literal: "These results indicate that the AMPA receptors endocytosed during NMDA-induced LTD are at least partially degraded via AP-3-dependent trafficking to lysosomes." Fig.7: "Suppression of hippocampal CA1-LTD by inhibiting the interaction of STG with AP-2 or AP-3A" This figure supports the relevance of the AP-2 role in in vivo synapses (AP-2 function is perturbed indirectly). Note: the paper mentions shRNA against AP-3 delta subunit. This is traced back to AP-3 delta1 via blast using the shRNA sequences (GUG AGA AGC UGC CUG UCC A).. Experimental description: "Hippocampi dissected from E16-E17 ICR mice were treated with 10 U ml-1 trypsin and 100 U...."
Gene products: Ap3d1

Annotated activities:
1. activity of Ap3d1 [RNAi, cell fractionation, cell-based assay, qualitative western immunoblotting, wide-field fluorescence microscopy: PMID 24217640]
   part of: neurotransmitter receptor transport, postsynaptic endosome to lysosome (occurs in glutamatergic synapse (part of hippocampal formation)) [PMID 24217640]